N-isopropylammelide isopropylaminohydrolase
Rhea reaction RHEA:23608

Enzyme classification: EC 3.5.4.42, N-isopropylammelide isopropylaminohydrolase
Equation: N-isopropylammelide + H2O + H(+) = isopropylamine + cyanurate
Left side:
- N-isopropylammelide: CHEBI:17247; formula C6H10N4O2, charge 0; SMILES CC(C)Nc1nc(O)nc(O)n1
- H2O [water]: CHEBI:15377; formula H2O, charge 0; SMILES O
- H(+) [hydron]: CHEBI:15378; formula H, charge 1; SMILES [H+]
Right side:
- isopropylamine [isopropylaminium]: CHEBI:57492; formula C3H10N, charge 1; SMILES CC(C)[NH3+]
- cyanurate [cyanuric acid]: CHEBI:38028; formula C3H3N3O3, charge 0; SMILES Oc1nc(O)nc(O)n1
Reaction SMILES (left to right): CC(C)NC1=NC(O)=NC(O)=N1.[H]O[H].[H+]>>CC(C)[NH3+].OC1=NC(O)=NC(O)=N1
Status: approved, chemically balanced.
Gene Ontology function: GO:0018764 N-isopropylammelide isopropylaminohydrolase activity
Cross-references: MetaCyc R123-RXN; KEGG R05560

Enzymes curated in Swiss-Prot (1 proteins, 1 organisms):
- Pseudomonas sp. (strain ADP): atzC, N-isopropylammelide isopropyl amidohydrolase (O52063; experimental; PMID:12218024, PMID:26390431)

Literature: PMID:26390431, PMID:9422605, PMID:12218024
